Common signaling pathways affecting apoptosis: Phosphatidylinositol 3-kinases/protein kinase B/mammalian target of rapamycin signaling pathway and wnt/Beta-catenin signaling pathway
Progress in the application of mesenchymal stem cells to attenuate apoptosis in diabetic kidney disease. Ping Nie, et al. World J Diabetes. 2025 Jun 15;16(6). PMC12179905, F2

Common signaling pathways affecting apoptosis: Phosphatidylinositol 3-kinases/protein kinase B/mammalian target of rapamycin signaling pathway and wnt/β-catenin signaling pathway. PI3K: Phosphatidylinositol 3-kinases; AKT: Protein kinase B; mToR: Mammalian target of rapamycin; GSK-3β: Glycogen synthase kinase-3β; Cyto C: Cytochrome C; APC: Adenomatous polyposis coli gene protein; CK1: Casein kinase 1; Dvl: Dishevelled; TCF: The nuclear T cell factor; LEF: Lymphoid enhancer binding factor. It was drawn using Figdraw software

Automatic matches of the figure's words to Homo sapiens gene names (unchecked): CTNNB1, APC, GSK3B, BAX, MTOR
